# 2-dehydro-3-deoxy-6-phosphogalactonate aldolase
EC 4.1.2.21
Class: Lyases > Carbon-carbon lyases > Aldehyde-lyases
Systematic name: 2-dehydro-3-deoxy-6-phospho-D-galactonate D-glyceraldehyde-3-phospho-lyase (pyruvate-forming)
Also called: 6-phospho-2-keto-3-deoxygalactonate aldolase; phospho-2-keto-3-deoxygalactonate aldolase; 2-keto-3-deoxy-6-phosphogalactonic aldolase; phospho-2-keto-3-deoxygalactonic aldolase; 2-keto-3-deoxy-6-phosphogalactonic acid aldolase; (KDPGal)aldolase; 2-dehydro-3-deoxy-D-galactonate-6-phosphate D-glyceraldehyde-3-phosphate-lyase; 2-dehydro-3-deoxy-D-galactonate-6-phosphate D-glyceraldehyde-3-phosphate-lyase (pyruvate-forming)

Reaction:
- 2-dehydro-3-deoxy-6-phospho-D-galactonate = pyruvate + D-glyceraldehyde 3-phosphate

Reactions in KEGG:
- 2-Dehydro-3-deoxy-6-phospho-D-galactonate <=> Pyruvate + D-Glyceraldehyde 3-phosphate (R01064)

Substrates:
- 2-dehydro-3-deoxy-6-phospho-D-galactonate

Products:
- pyruvate; D-glyceraldehyde 3-phosphate

Pathways:
- Galactose metabolism (map00052)
- Metabolic pathways (map01100)

Comment:
- The enzyme catalyses the last reaction in a D-galactose degradation pathway. cf. EC 4.1.2.55, 2-dehydro-3-deoxy-phosphogluconate/2-dehydro-3-deoxy-6-phosphogalactonate aldolase.

Orthologs:
- 2-dehydro-3-deoxyphosphogalactonate aldolase (dgoA, K01631): E. coli dgoA

History:
- EC 4.1.2.21 created 1972, modified 2014

References:
- Shuster CW. 2-Keto-3-deoxy-6-phosphogalactonic acid aldolase. Methods Enzymol 9:524-528 (1966)
